MNXR181045: alcohol dehydrogenase [NAD(P)+]

Reaction: (-)-menthol + NADP(+) = (2E)-geranial + NADPH
Not balanced or not checked.
EC numbers: 1.1.1.71 (alcohol dehydrogenase [NAD(P)(+)])

The same reaction in each source database:
- ModelSEED rxn35707 (alcohol dehydrogenase [NAD(P)+]; ALCOHOL-DEHYDROGENASE-NADP+-RXN.c.metaexp.--MENTHOL_GERANIAL_NADP_NADPH; alcohol dehydrogenase [NAD(P)]; alcohol:NAD(P)+ oxidoreductase; aldehyde reductase (NADPH/NADH); retinal reductase): NADP + L-Menthol = NADPH + 3 H+ + Geranial
